SynGO synapse annotation of Chrnb2
Organism: Mus musculus
Type: Gene Ontology causal activity model
Rationale: Fig.4: "The deletion of the β2 subunit had no effect on agonist-stimulated acetylcholine release, but abolished agonist-stimulated release of dopamine from striatal synaptosomes". Experimental description: "...male and female mice, between the ages of 100-260 days, were assayed..."
Gene products: Chrnb2

Annotated activities:
1. activity of Chrnb2 [cell fractionation, knockout, radioisotope assay: PMID 11145999]
   part of: presynaptic modulation of chemical synaptic transmission (occurs in dopaminergic synapse (part of striatum)) [PMID 11145999]